C1x-C8x:*-*:C1y+C2y-C8y+C8y; C1x-C8x:*-*:C1y+C5x-C8y+C8y; C1y-C8y:*-*:C1x+C1x+O1a-C8x+C8x+O1a; C5x-C8y:*-*:C1x+C2x+O5x-C8x+C8x+O1a
KEGG reaction class RC01325 (atom-type changes at the reaction centre, the different atoms and the matched atoms)

## Substrate-product pairs
* Phloroglucinol / Dihydrophloroglucinol

## Reactions
* Dihydrophloroglucinol + NADP+ <=> Phloroglucinol + NADPH + H+ (R05308)

## Pathways
* Aminobenzoate degradation (rn00627)
* Microbial metabolism in diverse environments (rn01120)
